1',2'-Dihydro-gamma-carotene (cpd14637) in ModelSEED biochemistry

formula C40H58, charge 0, mass 538.0; SMILES CC1=C(/C=C/C(C)=C/C=C/C(C)=C/C=C/C=C(C)/C=C/C=C(C)/C=C/C=C(\C)CCCC(C)C)C(C)(C)CCC1; InChIKey QEGVGQAQPZTQFE-BXOLYSJBSA-N

KEGG C15907

Formed in:
- gamma-Carotene + H2 => 1',2'-Dihydro-gamma-carotene (rxn07371)
- 2 H+ + gamma-Carotene <=> 1',2'-Dihydro-gamma-carotene (rxn15687)